Kinetic measurements of one enzymatic reaction
Pseudomonas putida: 4-hydroxybenzaldehyde dehydrogenase (NADP+) (EC 1.2.1.96), pchA (Q59702). Source: The catabolism of 2,4-xylenol and p-cresol share the enzymes for the oxidation of para-methyl group in Pseudomonas putida NCIMB 9866 (PMID 23736872).
  - forward direction; rate law Michaelis-Menten; recombinant; pH 8, 30 °C; kcat 0.001667 ± 0 s^-1, kcat/Km(4-Hydroxy-3-methylbenzaldehyde) 81.67 ± 8.333 M^-1 s^-1, concentration(NAD+) 0.0001 M, concentration(unknown compound) 0.104 mg/ml, Km(4-Hydroxy-3-methylbenzaldehyde) 2.055e-05 ± 1.91e-06 M, concentration(4-Hydroxy-3-methylbenzaldehyde) 2e-06 to 8e-05 M

Reaction: NAD+ + H2O + 4-Hydroxy-3-methylbenzaldehyde <-> NADH + H+ + 4-Hydroxy-3-methylbenzoic acid (SABIO-RK)
MetaNetX Reaction: MNXR172849